Curated chemical-gene interactions, Comparative Toxicogenomics Database
Organism: Electrophorus electricus

The compound results in decreased activity of protein:
- ACHE (PMID 7059283)

Compound: tabun (MeSH C009374)
